Organism: Bos taurus
Type: enzyme
General function: Cell cycle control, cell division, chromosome partitioning
Specific function: Postsynaptic density scaffolding protein. Binds and cross-links cytoplasmic regions of GRM1, GRM5, ITPR1, DNM3, RYR1, RYR2, SHANK1 and SHANK3. By physically linking GRM1 and GRM5 with ER-associated ITPR1 receptors, it aids the coupling of surface receptors to intracellular calcium release. May also couple GRM1 to PI3 kinase through its interaction with AGAP2 (By similarity). Forms a high-order complex with SHANK1, which in turn is necessary for the structural and functional integrity of dendritic spines (By similarity).

Associated metabolites
Calcium

Protein: Homer protein homolog 1 (gene HOMER1, UniProt Q2KJ56, BMDBP02767)